# Sanggenon A
KEGG compound C17869

Properties:
  Formula: C25H24O7
  Exact mass: 436.1522
  Mol weight: 436.45

Classification:
  Lipids > PK  Polyketides > PK13 Aromatic polyketides > PK1311 Benzopyranoids

Cross-references:
  CAS: 76464-71-6
  PubChem: 163311870
  KNApSAcK: C00008628
